# fecIR

Organism: Escherichia coli K-12 MG1655
Source: RegulonDB 14.5
Location: 4516764-4518235, reverse strand
Promoter sequences: the transcription start is the capital letter

Genes in order:
1. fecI (b4293): RNA polymerase sigma factor FecI
2. fecR (b4292): ferric citrate regulator FecR

Transcription units:
- fecI, fecR, from promoter fecIp (sigma70), start -47 from fecI, sequence acaacatgttaaaaatgtctattggaaacaattttatttccaattgtaatgataaccattCtcatattaatatgactacgt; repressed by SlyA, [2Fe-2S] cluster. Strong evidence, PMID 12860393, 7557462, 28347827.
